Relations of Homo sapiens HADHB in Recon X, through Pathway Commons
Pathway Commons derived these pairs by rule from the database's reactions. Any PMIDs belong to those reactions, and may not test the pair.

HADHB catalyses a step that follows the step catalysed by ACAA1 [PMID 3597357, 4062874, 7639525, 8824301, 10502673]; ACAA2 [PMID 1550553, 3597357, 4062874, 4721607, 7649996, 7775433 and 18 more]; ACAD10 [PMID 2565344, 3035565, 7558027, 7698750, 8276399, 8824301 and 4 more]; ACAD11 [PMID 2565344, 3035565, 7558027, 7698750, 8276399, 8824301 and 4 more]; ACAD8 [PMID 2565344, 3035565, 7558027, 7698750, 8276399, 8824301 and 5 more]; ACAD9 [PMID 2565344, 3035565, 7558027, 7698750, 8276399, 8824301 and 4 more]; ACADL [PMID 1047780, 1540149, 1550553, 7775433, 7923814, 8973539 and 10 more]; ACADM [PMID 1047780, 2565344, 3035565, 3597357, 4062874, 7558027 and 25 more]; ACADS [PMID 2565344, 3035565, 3597357, 4062874, 7558027, 7649996 and 21 more]; ACADSB [PMID 1047780, 2565344, 3035565, 7558027, 7698750, 7923814 and 16 more]; ACADVL [PMID 1540149, 1550553, 7649996, 7775433, 7923814, 9469587 and 11 more]; ACAT1 [PMID 676035, 1550553, 3597357, 4062874, 7639525, 7649996 and 19 more]; ACOT2 [PMID 1550553, 3597357, 4062874, 7639525, 7649996, 7775433 and 28 more]; ACOT7 [PMID 3597357, 4062874, 7639525, 7649996, 7775433, 7923814 and 22 more]; ACOT8 [PMID 7567999, 7639525]; ACOX1 [PMID 1047780, 7649996, 7775433, 7923814, 8973539, 9568246 and 11 more]; ACSL1 [PMID 7649996, 7775433, 7923814, 8584017, 9469587, 9568246 and 13 more]; ACSL3 [PMID 7649996, 7775433, 7923814, 8584017, 9469587, 9568246 and 13 more]; ACSL4 [PMID 7649996, 7775433, 7923814, 8584017, 9469587, 9568246 and 13 more]; ACSL5 [PMID 7649996, 7775433, 7923814, 8584017, 9469587, 9568246 and 13 more]; ACSS1 [PMID 3597357, 4062874, 4326157, 7649996, 7775433, 7923814 and 11 more]; ADH1A [PMID 7649996, 7775433, 7923814, 9469587, 9568246, 9819701 and 8 more]; ADH1B [PMID 7649996, 7775433, 7923814, 9469587, 9568246, 9819701 and 8 more]; ADH1C [PMID 7649996, 7775433, 7923814, 9469587, 9568246, 9819701 and 8 more]; ADH4 [PMID 7649996, 7775433, 7923814, 9469587, 9568246, 9819701 and 8 more].
HADHB catalyses a step that follows the step catalysed by ADH5 [PMID 7649996, 7775433, 7923814, 9469587, 9568246, 9819701 and 8 more]; ADH6 [PMID 7649996, 7775433, 7923814, 9469587, 9568246, 9819701 and 8 more]; ADH7 [PMID 7649996, 7775433, 7923814, 9469587, 9568246, 9819701 and 8 more]; ALAS1 [PMID 1550553, 1939222, 2095458, 2263504, 7639525, 7649996 and 14 more]; ALAS2 [PMID 1550553, 1939222, 2095458, 2263504, 7639525, 7649996 and 14 more]; ALDH1B1 [PMID 3597357, 4062874, 10453733, 10502673, 11047755]; ALDH2 [PMID 3597357, 4062874, 10453733, 10502673, 11047755]; ALDH3A2 [PMID 3597357, 4062874, 10453733, 10502673, 11047755]; ALDH6A1 [PMID 1527093, 3597357, 4062874, 6418146, 7649996, 7775433 and 12 more]; ALDH7A1 [PMID 3597357, 4062874, 10453733, 10502673, 11047755]; ALDH9A1 [PMID 3597357, 4062874, 10453733, 10502673, 11047755]; AMACR [PMID 9469587, 9819701, 10407780]; AOC1 [PMID 12654921, 20195903, 20490924]; AUH [PMID 7558027, 9073515, 17143551, 17143552]; BCKDHA [PMID 1429740, 2914958, 9469587, 9819701, 10407780]; BCKDHB [PMID 1429740, 2699399, 2914958, 7649996, 7775433, 7923814 and 12 more]; CFAP410 [PMID 340460, 1735445, 1988962, 2115809, 2355017, 2923620 and 14 more]; COQ3 [PMID 1965190, 3597357, 4062874, 7380842, 10502673, 10777520 and 1 more]; CPT2 [PMID 1528846, 1988962, 7639525, 7649996, 7775433, 7923814 and 12 more]; CRAT [PMID 3597357, 3759988, 4062874, 7639525, 7649996, 7775433 and 16 more]; CS [PMID 1550553, 6824331, 7649996, 7775433, 7923814, 9469587 and 17 more]; DBI [PMID 8001684, 9073515, 11859412, 16908521, 20511713]; DBT [PMID 1429740, 2914958, 9469587, 9819701, 10407780]; DECR1 [PMID 11356170]; DLD [PMID 1429740, 2914958, 7649996, 7775433, 7923814, 9469587 and 10 more].
HADHB catalyses a step that follows the step catalysed by ECHDC2 [PMID 7558027, 9073515, 17143551, 17143552]; ECHS1 [PMID 3597357, 4062874, 7558027, 7649996, 7775433, 7846063 and 20 more]; ECI1 [PMID 7775433, 7923814, 9568246, 9920399, 10407780, 20195903 and 1 more]; ECI2 [PMID 7775433, 7923814, 9568246, 9920399, 10407780]; ELOVL1 [PMID 7639525, 8584017, 10970790, 23689133]; ENPP1 [PMID 1121274, 1679347, 3194209, 6378901, 7649996, 7775433 and 13 more]; ENTPD1 [PMID 3081514, 3597357, 4062874, 7558027, 7592562, 7649996 and 19 more]; ENTPD3 [PMID 3081514, 3597357, 4062874, 7558027, 7592562, 7649996 and 19 more]; ENTPD8 [PMID 3081514, 3597357, 4062874, 7558027, 7592562, 7649996 and 19 more]; ETFA [PMID 3170610, 7601336, 20195903, 20490924]; ETFB [PMID 3170610, 7601336, 20195903, 20490924]; GCAT [PMID 2263504, 7639525, 7649996, 7775433, 7923814, 9469587 and 11 more]; GCDH [PMID 7558027, 9073515, 10625688, 13163064, 13630913, 15105273 and 2 more]; GLYAT [PMID 657530, 931988, 1550553, 3705620, 3707752, 7639525 and 18 more]; GMPS [PMID 4073493, 17143551, 17143552]; HADH [PMID 1550553, 2817332, 3597357, 4062874, 7558027, 7567999 and 27 more]; HMGCL [PMID 7649996, 7775433, 7923814, 9469587, 9568246, 9819701 and 7 more]; HMGCR [PMID 2991281, 7639525, 8584017, 10698924]; HMGCS2 [PMID 1550553, 7639525, 7649996, 7775433, 7893153, 7923814 and 12 more]; HSD17B10 [PMID 7558027, 7567999, 7649996, 7775433, 7846063, 7923814 and 20 more]; HSD17B4 [PMID 7567999, 7649996, 7775433, 7846063, 7923814, 7946524 and 16 more]; IDH1 [PMID 1735445, 1988962, 2355017, 6361812, 7892212, 8584017]; IDH2 [PMID 1735445, 1988962, 2355017, 6361812, 7892212, 8584017]; LEFTY1 [PMID 3597357, 4062874, 9214289, 10502673, 12654921, 20195903 and 1 more]; MARK1 [PMID 340460, 1735445, 1988962, 2115809, 2355017, 2923620 and 14 more].
HADHB catalyses a step that follows the step catalysed by MCAT [PMID 1550553, 7649996, 7775433, 7923814, 9469587, 9568246 and 10 more]; MCCC1 [PMID 7059658, 7649996, 7775433, 7923814, 9073515, 9469587 and 10 more]; MCCC2 [PMID 7059658, 7649996, 7775433, 7923814, 9073515, 9469587 and 10 more]; MECR [PMID 4452359, 6137188, 7567999, 7834997, 8962082, 11750882]; MLYCD [PMID 3597357, 4062874, 7649996, 7775433, 7923814, 9469587 and 11 more]; MYO5B [PMID 3597357, 4062874, 8824301, 10502673]; NAGS [PMID 1550553, 7126172, 7639525, 7649996, 7775433, 7923814 and 15 more]; NME1 [PMID 1735445, 1988962, 2355017, 6361812, 7892212, 8584017]; NME1-NME2 [PMID 1735445, 1988962, 2355017, 6361812, 7892212, 8584017]; NME2 [PMID 1735445, 1988962, 2355017, 6361812, 7892212, 8584017]; NME3 [PMID 1735445, 1988962, 2355017, 6361812, 7892212, 8584017]; NME4 [PMID 1735445, 1988962, 2355017, 6361812, 7892212, 8584017]; NME5 [PMID 1735445, 1988962, 2355017, 6361812, 7892212, 8584017]; NME6 [PMID 1735445, 1988962, 2355017, 6361812, 7892212, 8584017]; NME7 [PMID 1735445, 1988962, 2355017, 6361812, 7892212, 8584017]; OLAH [PMID 7567999, 9159116]; OXCT1 [PMID 10964512, 11756565, 17143551, 17143552]; OXCT2 [PMID 10964512, 11756565, 17143551, 17143552]; PANK1 [PMID 1121274, 1679347, 3194209, 6378901, 7649996, 7775433 and 13 more]; PANK2 [PMID 1121274, 1679347, 3194209, 6378901, 7649996, 7775433 and 13 more]; PANK3 [PMID 1121274, 1679347, 3194209, 6378901, 7649996, 7775433 and 13 more]; PANK4 [PMID 1121274, 1679347, 3194209, 6378901, 7649996, 7775433 and 13 more]; PDHA1 [PMID 7649996, 7775433, 7923814, 9469587, 9568246, 9819701 and 8 more]; PDHA2 [PMID 7649996, 7775433, 7923814, 9469587, 9568246, 9819701 and 8 more]; PDHB [PMID 7649996, 7775433, 7923814, 9469587, 9568246, 9819701 and 8 more].
HADHB catalyses a step that follows the step catalysed by PDHX [PMID 7649996, 7775433, 7923814, 9469587, 9568246, 9819701 and 8 more]; PECR [PMID 4452359, 6137188, 7567999, 7834997, 8962082, 11750882]; PFKL [PMID 340460, 1735445, 1988962, 2115809, 2355017, 2923620 and 14 more]; PFKM [PMID 340460, 1735445, 1988962, 2115809, 2355017, 2923620 and 14 more]; PFKP [PMID 340460, 1735445, 1988962, 2115809, 2355017, 2923620 and 14 more]; PGAP1 [PMID 8584017, 14734546]; PKLR [PMID 1735445, 1988962, 2355017, 6361812, 7892212, 8584017]; PKM [PMID 1735445, 1988962, 2355017, 6361812, 7892212, 8584017]; PPCDC [PMID 438652, 6173037, 8584017, 10749848, 10884298, 15026425]; PPCS [PMID 10625688, 13630913, 15105273, 15659606, 16040613]; PYCR1 [PMID 3597357, 4062874, 9214289, 10502673, 12654921, 20195903 and 1 more]; PYCR2 [PMID 3597357, 4062874, 9214289, 10502673, 12654921, 20195903 and 1 more]; PYCR3 [PMID 3597357, 4062874, 9214289, 10502673, 12654921, 20195903 and 1 more]; RPL36A [PMID 10625688, 11923312, 12906824, 13630913, 15105273, 15659606 and 2 more]; SCD [PMID 7649996, 7775433, 7923814, 8076640, 9469587, 9568246 and 10 more]; SCD5 [PMID 7649996, 7775433, 7923814, 8076640, 9469587, 9568246 and 10 more]; SCP2 [PMID 3597357, 4062874, 7649996, 7775433, 7923814, 9469587 and 12 more]; SDHA [PMID 6945861, 20195903, 20490924]; SDHB [PMID 6945861, 20195903, 20490924]; SDHC [PMID 6945861, 20195903, 20490924]; SDHD [PMID 6945861, 20195903, 20490924]; SDS [PMID 34392, 6151837, 7649996, 7696329, 7775433, 7923814 and 14 more]; SGPL1 [PMID 8584017, 11018465, 14570870]; SLC25A16 [PMID 1550553, 7649996, 7775433, 7923814, 9469587, 9568246 and 13 more]; SLC27A2 [PMID 8584017, 9784915, 10479480].
HADHB catalyses a step that follows the step catalysed by SLC27A5 [PMID 6639941, 8584017]; SOAT1 [PMID 7639525, 8407899, 8584017, 9020103, 9857049, 15850387]; SPR [PMID 1735445, 1988962, 2355017, 6361812, 7649996, 7775433 and 13 more]; SUCLA2 [PMID 1550553, 7649996, 7775433, 7923814, 9469587, 9568246 and 17 more]; SUCLG1 [PMID 1550553, 7649996, 7775433, 7923814, 9469587, 9568246 and 18 more]; SUCLG2 [PMID 1550553, 7649996, 7775433, 7923814, 9469587, 9568246 and 17 more]; TUBA8 [PMID 7567999, 7649996, 7775433, 7846063, 7923814, 7946524 and 18 more]; VNN1 [PMID 3597357, 4062874, 10453733, 10502673, 11047755]; VNN2 [PMID 3597357, 4062874, 10453733, 10502673, 11047755]; VNN3P [PMID 3597357, 4062874, 10453733, 10502673, 11047755].
HADHB catalyses a step that precedes the step catalysed by ACAA1 [PMID 3597357, 4062874, 9469587, 9819701, 10407780, 10502673]; ACAA2 [PMID 1550553, 3597357, 4062874, 4721607, 7649996, 7775433 and 17 more]; ACACB [PMID 7649996, 7775433, 7923814, 9469587, 9568246, 9819701 and 10 more]; ACAD10 [PMID 2565344, 3035565, 7698750, 8276399, 9469587, 9819701 and 4 more]; ACAD11 [PMID 2565344, 3035565, 7698750, 8276399, 9469587, 9819701 and 4 more]; ACAD8 [PMID 2565344, 3035565, 7698750, 8276399, 9469587, 9819701 and 5 more]; ACAD9 [PMID 2565344, 3035565, 7698750, 8276399, 9469587, 9819701 and 4 more]; ACADL [PMID 1047780, 1540149, 1550553, 7775433, 7923814, 8973539 and 9 more]; ACADM [PMID 1047780, 1550553, 1730577, 2565344, 3035565, 3597357 and 23 more]; ACADS [PMID 1550553, 2565344, 3035565, 3597357, 7649996, 7698750 and 18 more]; ACADSB [PMID 1047780, 2565344, 3035565, 7698750, 7923814, 8276399 and 10 more]; ACADVL [PMID 9510849, 11427448, 20195903, 20490924, 21281499]; ACAT1 [PMID 676035, 1550553, 3709573, 7649996, 7775433, 7923814 and 17 more]; ACOT2 [PMID 7649996, 7775433, 7923814, 9153233, 9469587, 9568246 and 16 more]; ACOT7 [PMID 7639525, 7649996, 7775433, 7923814, 9153233, 9469587 and 17 more]; ACOT8 [PMID 7567999, 7639525]; ACOX1 [PMID 1047780, 7639525, 7775433, 7923814, 8973539, 9568246 and 7 more]; ACSL1 [PMID 7649996, 7775433, 7923814, 8584017, 9469587, 9568246 and 11 more]; ACSL3 [PMID 7649996, 7775433, 7923814, 8584017, 9469587, 9568246 and 11 more]; ACSL4 [PMID 7649996, 7775433, 7923814, 8584017, 9469587, 9568246 and 11 more]; ACSL5 [PMID 7649996, 7775433, 7923814, 8584017, 9469587, 9568246 and 11 more]; ACSM1 [PMID 3297476, 7649996, 7775433, 7923814, 9469587, 9568246 and 11 more]; ACSS1 [PMID 4326157, 7649996, 7775433, 7923814, 9469587, 9568246 and 11 more]; ADH1A [PMID 7649996, 7775433, 7923814, 9469587, 9568246, 9819701 and 8 more]; ADH1B [PMID 7649996, 7775433, 7923814, 9469587, 9568246, 9819701 and 8 more].
HADHB catalyses a step that precedes the step catalysed by ADH1C [PMID 7649996, 7775433, 7923814, 9469587, 9568246, 9819701 and 8 more]; ADH4 [PMID 7649996, 7775433, 7923814, 9469587, 9568246, 9819701 and 8 more]; ADH5 [PMID 7649996, 7775433, 7923814, 9469587, 9568246, 9819701 and 8 more]; ADH6 [PMID 7649996, 7775433, 7923814, 9469587, 9568246, 9819701 and 8 more]; ADH7 [PMID 7649996, 7775433, 7923814, 9469587, 9568246, 9819701 and 8 more]; ALDH1B1 [PMID 3597357, 4062874, 10453733, 10502673, 11047755]; ALDH2 [PMID 3597357, 4062874, 10453733, 10502673, 11047755]; ALDH3A2 [PMID 3597357, 4062874, 10453733, 10502673, 11047755]; ALDH6A1 [PMID 1527093, 6418146, 7649996, 7775433, 7923814, 9469587 and 10 more]; ALDH7A1 [PMID 3597357, 4062874, 10453733, 10502673, 11047755]; ALDH9A1 [PMID 3597357, 4062874, 10453733, 10502673, 11047755]; AMACR [PMID 9469587, 9819701, 10407780]; AUH [PMID 3597357, 4062874, 7558027, 8824301, 9073515, 10502673 and 2 more]; BCKDHA [PMID 1429740, 2188967, 2914958, 7649996, 7775433, 7918575 and 14 more]; BCKDHB [PMID 1429740, 2188967, 2699399, 2914958, 7649996, 7775433 and 16 more]; CFAP410 [PMID 340460, 2115809, 2923620, 3338458, 3597357, 4062874 and 8 more]; CPT2 [PMID 1528846, 1988962, 7649996, 7711730, 7775433, 7923814 and 11 more]; CRAT [PMID 3759988, 7649996, 7775433, 7923814, 9469587, 9568246 and 11 more]; CS [PMID 1550553, 6824331, 7649996, 7775433, 7923814, 9469587 and 17 more]; DBI [PMID 8001684, 9073515, 11859412, 16908521, 20511713]; DBT [PMID 1429740, 2188967, 2914958, 7649996, 7775433, 7918575 and 14 more]; DECR1 [PMID 11356170]; DLD [PMID 1429740, 1542694, 2188967, 2914958, 3174635, 7649996 and 25 more]; DLST [PMID 1542694, 2188967, 7649996, 7775433, 7923814, 8076640 and 15 more]; ECHDC2 [PMID 7558027, 9073515, 17143551, 17143552].
HADHB catalyses a step that precedes the step catalysed by ECHS1 [PMID 1730577, 3597357, 4062874, 7558027, 7649996, 7775433 and 20 more]; ECI1 [PMID 7775433, 7923814, 9568246, 9920399, 10407780, 20195903 and 1 more]; ECI2 [PMID 7775433, 7923814, 9568246, 9920399, 10407780]; ENPP1 [PMID 1121274, 1679347, 3194209, 6378901, 7649996, 7775433 and 13 more]; ENTPD1 [PMID 3081514, 3597357, 4062874, 7558027, 7592562, 7649996 and 13 more]; ENTPD3 [PMID 3081514, 3597357, 4062874, 7558027, 7592562, 7649996 and 13 more]; ENTPD8 [PMID 3081514, 3597357, 4062874, 7558027, 7592562, 7649996 and 13 more]; GCAT [PMID 3536927, 7649996, 7775433, 7923814, 9469587, 9568246 and 11 more]; GCDH [PMID 10625688, 13163064, 13630913, 15105273, 15659606, 16040613]; GLYAT [PMID 657530, 3707752, 7649996, 7775433, 7923814, 9469587 and 11 more]; GMPS [PMID 4073493, 7649996, 7775433, 7923814, 9469587, 9568246 and 7 more]; HADH [PMID 7558027, 7567999, 7649996, 7775433, 7846063, 7923814 and 20 more]; HMGCS2 [PMID 1550553, 7649996, 7775433, 7893153, 7923814, 9469587 and 13 more]; HSD17B10 [PMID 7558027, 7567999, 7649996, 7775433, 7846063, 7923814 and 19 more]; HSD17B4 [PMID 7567999, 7649996, 7775433, 7846063, 7923814, 7946524 and 14 more]; LEFTY1 [PMID 3597357, 4062874, 9214289, 10502673, 12654921, 20195903 and 1 more]; MARK1 [PMID 340460, 2115809, 2923620, 3338458, 3597357, 4062874 and 8 more]; MCAT [PMID 7649996, 7775433, 7923814, 9469587, 9568246, 9819701 and 7 more]; MCCC1 [PMID 7059658, 7649996, 7775433, 7923814, 9073515, 9469587 and 8 more]; MCCC2 [PMID 7059658, 7649996, 7775433, 7923814, 9073515, 9469587 and 8 more]; MECR [PMID 4452359, 6137188, 7567999, 7834997, 8962082, 11750882]; MPST [PMID 12654921, 20195903, 20490924]; MSMO1 [PMID 7946524, 11969204]; MYO5B [PMID 3597357, 4062874, 9469587, 9819701, 10407780, 10502673]; NAGS [PMID 1550553, 7126172, 7649996, 7775433, 7923814, 8898873 and 14 more].
HADHB catalyses a step that precedes the step catalysed by OGDH [PMID 1542694, 7649996, 7775433, 7923814, 8076640, 9469587 and 11 more]; OLAH [PMID 7567999, 9159116]; OXCT1 [PMID 10964512, 11756565, 17143551, 17143552]; OXCT2 [PMID 10964512, 11756565, 17143551, 17143552]; PANK1 [PMID 1121274, 1679347, 3194209, 6378901, 7649996, 7775433 and 13 more]; PANK2 [PMID 1121274, 1679347, 3194209, 6378901, 7649996, 7775433 and 13 more]; PANK3 [PMID 1121274, 1679347, 3194209, 6378901, 7649996, 7775433 and 13 more]; PANK4 [PMID 1121274, 1679347, 3194209, 6378901, 7649996, 7775433 and 13 more]; PCCA [PMID 3460076, 7639525, 8188292, 8434582, 9469587, 9819701 and 1 more]; PCCB [PMID 3460076, 7639525, 8188292, 8434582, 9469587, 9819701 and 1 more]; PDHA1 [PMID 3174635, 7649996, 7775433, 7923814, 9045657, 9469587 and 12 more]; PDHA2 [PMID 3174635, 7649996, 7775433, 7923814, 9045657, 9469587 and 12 more]; PDHB [PMID 3174635, 7649996, 7775433, 7923814, 9045657, 9469587 and 12 more]; PDHX [PMID 1542694, 3174635, 7649996, 7775433, 7923814, 9045657 and 13 more]; PECR [PMID 4452359, 6137188, 7567999, 7834997, 8962082, 11750882]; PFKL [PMID 340460, 2115809, 2923620, 3338458, 3597357, 4062874 and 8 more]; PFKM [PMID 340460, 2115809, 2923620, 3338458, 3597357, 4062874 and 8 more]; PFKP [PMID 340460, 2115809, 2923620, 3338458, 3597357, 4062874 and 8 more]; PPCDC [PMID 438652, 6173037, 8584017, 10625688, 10749848, 10884298 and 6 more]; PYCR1 [PMID 3597357, 4062874, 9214289, 10502673, 12654921, 20195903 and 1 more]; PYCR2 [PMID 3597357, 4062874, 9214289, 10502673, 12654921, 20195903 and 1 more]; PYCR3 [PMID 3597357, 4062874, 9214289, 10502673, 12654921, 20195903 and 1 more]; SCD [PMID 7649996, 7775433, 7923814, 8076640, 9469587, 9568246 and 8 more]; SCD5 [PMID 7649996, 7775433, 7923814, 8076640, 9469587, 9568246 and 8 more]; SCP2 [PMID 7649996, 7775433, 7923814, 9469587, 9568246, 9819701 and 7 more].
HADHB catalyses a step that precedes the step catalysed by SDS [PMID 34392, 6151837, 7649996, 7696329, 7775433, 7923814 and 14 more]; SLC25A16 [PMID 7649996, 7775433, 7923814, 9469587, 9568246, 9819701 and 7 more]; SLC27A2 [PMID 8584017, 9784915, 10479480]; SLC27A5 [PMID 6639941, 8584017]; SPR [PMID 1735445, 1988962, 2355017, 6361812, 7649996, 7775433 and 11 more]; SUCLA2 [PMID 7649996, 7775433, 7923814, 9469587, 9568246, 9765291 and 8 more]; SUCLG1 [PMID 7649996, 7775433, 7923814, 9469587, 9568246, 9765291 and 8 more]; SUCLG2 [PMID 7649996, 7775433, 7923814, 9469587, 9568246, 9765291 and 8 more]; TUBA8 [PMID 7567999, 7649996, 7775433, 7846063, 7923814, 7946524 and 14 more]; VNN1 [PMID 3597357, 4062874, 10453733, 10502673, 11047755]; VNN2 [PMID 3597357, 4062874, 10453733, 10502673, 11047755]; VNN3P [PMID 3597357, 4062874, 10453733, 10502673, 11047755].
HADHB controls consumption of (2-trans,6-cis)-dodeca-2,6-dienoyl-CoA [PMID 7923814, 9568246, 9920399, 10407780]; (2S,3S)-3-hydroxy-2-methylbutanoyl-CoA(4-) [PMID 9073515]; (3S)-3-Hydroxy-cis,cis-palmito-7,10-dienoyl-CoA [PMID 7775433, 7923814, 9568246, 9920399, 10407780]; (3Z,6Z)-dodecadienoyl-CoA [PMID 7923814, 9568246, 9920399, 10407780]; (6Z,9Z,12Z,15Z)-octadecatetraenoyl-CoA [PMID 20195903, 20490924]; (R)-3-hydroxybutanoyl-CoA(4-) [PMID 7558027, 9073515, 17143551, 17143552]; (S)-3-hydroxyisobutyryl-CoA [PMID 9073515]; 14-demethyllanosterol [PMID 7946524, 11969204]; 2-methylcrotonoyl-CoA(4-) [PMID 9073515]; 3,4-dihydroxymandelaldehyde [PMID 3466164, 10424772, 11958479]; 3,4-dihydroxymandelic acid [PMID 3466164, 10424772, 11958479]; 3-Hydroxy-2,6-dimethyl-5-methylene-heptanoyl-CoA; 3alpha,7alpha,12alpha-trihydroxy-5beta-cholest-24-en-26-oyl-CoA [PMID 10709654]; 4(R),8-dimethyl-trans-2-nonenoyl-CoA [PMID 9469587, 9819701, 10407780]; 4,4-dimethyl-5alpha-cholesta-8,14,24-trien-3beta-ol [PMID 7946524, 11969204]; FAD [PMID 20195903, 20490924]; N-[(R)-4-phosphonatopantothenoyl]-L-cysteinate(3-) [PMID 10625688, 13630913, 15105273, 15659606, 16040613]; N-[(R)-pantothenoyl]-L-cysteinate [PMID 10625688, 13630913, 15105273, 15659606, 16040613]; acetoacetyl-CoA(4-) [PMID 17143551, 17143552]; acetyl-CoA(4-) [PMID 7649996, 7775433, 7923814, 9469587, 9568246, 9819701 and 6 more]; acryloyl-CoA(4-) [PMID 8824301]; alpha-linolenoyl-CoA [PMID 20195903, 20490924]; cis-2-Methyl-5-isopropylhexa-2,5-dienoyl-CoA; coenzyme A(4-) [PMID 1550553, 7639525, 7649996, 7775433, 7923814, 8584017 and 11 more]; coenzyme Q10 [PMID 3597357, 4062874, 10502673].
HADHB controls consumption of crotonoyl-CoA(4-) [PMID 7558027, 9073515]; gamma-linolenoyl-CoA(4-) [PMID 20195903, 20490924]; hexadecanoic acid [PMID 8584017]; isobutyryl-CoA(4-) [PMID 9469587, 9819701, 10407780]; methacrylyl-CoA [PMID 9073515]; myristoyl-CoA(4-) [PMID 20195903, 20490924]; palmitoyl-CoA(4-) [PMID 20195903, 20490924]; palmitoyl-[acyl-carrier protein] [PMID 7567999]; propionyl-CoA(4-) [PMID 3597357, 4062874, 9469587, 9819701, 10407780, 10502673]; trans-2-Methyl-5-isopropylhexa-2,5-dienoyl-CoA; trans-Hexadec-2-enoyl-[acp] [PMID 7567999]; trans-Tetradec-2-enoyl-[acp] [PMID 7567999].
HADHB controls production of (2-trans,6-cis)-dodeca-2,6-dienoyl-CoA [PMID 7923814, 9568246, 9920399, 10407780]; (2S,3S)-3-hydroxy-2-methylbutanoyl-CoA(4-) [PMID 9073515]; (3S)-3-Hydroxy-cis,cis-palmito-7,10-dienoyl-CoA [PMID 7775433, 7923814, 9568246, 9920399, 10407780]; (3Z,6Z)-dodecadienoyl-CoA [PMID 7923814, 9568246, 9920399, 10407780, 20195903, 20490924]; (R)-3-hydroxybutanoyl-CoA(4-) [PMID 7558027, 9073515, 17143551, 17143552]; (S)-3-hydroxyisobutyryl-CoA [PMID 9073515]; 14-demethyllanosterol [PMID 7946524, 11969204]; 2-methylcrotonoyl-CoA(4-) [PMID 9073515]; 3,4-dihydroxymandelaldehyde [PMID 3466164, 10424772, 11958479]; 3,4-dihydroxymandelic acid [PMID 3466164, 10424772, 11958479]; 3-Hydroxy-2,6-dimethyl-5-methylene-heptanoyl-CoA; 3-hydroxypropanoyl-CoA(4-) [PMID 8824301]; 3alpha,7alpha,12alpha-trihydroxy-5beta-cholest-24-en-26-oyl-CoA [PMID 10709654]; 4(R),8-dimethyl-trans-2-nonenoyl-CoA [PMID 9469587, 9819701, 10407780]; 4,4-dimethyl-5alpha-cholesta-8,14,24-trien-3beta-ol [PMID 7946524, 11969204]; N-[(R)-4-phosphonatopantothenoyl]-L-cysteinate(3-) [PMID 10625688, 13630913, 15105273, 15659606, 16040613]; N-[(R)-pantothenoyl]-L-cysteinate [PMID 10625688, 13630913, 15105273, 15659606, 16040613]; acetoacetyl-CoA(4-) [PMID 17143551, 17143552]; acetyl-CoA(4-) [PMID 1550553, 7649996, 7775433, 7923814, 9469587, 9568246 and 9 more]; acryloyl-CoA(4-) [PMID 3597357, 4062874, 10502673]; adenosine 5'-monophosphate [PMID 8584017]; cis-2-Methyl-5-isopropylhexa-2,5-dienoyl-CoA; coenzyme A(4-) [PMID 7649996, 7775433, 7923814, 9469587, 9568246, 9819701 and 7 more]; crotonoyl-CoA(4-) [PMID 7558027, 9073515]; isobutyryl-CoA(4-) [PMID 9469587, 9819701, 10407780].
HADHB controls production of lauroyl-CoA(4-) [PMID 1550553, 20195903, 20490924]; methacrylyl-CoA [PMID 9073515]; myristoyl-CoA(4-) [PMID 20195903, 20490924]; palmitoyl-CoA(4-) [PMID 8584017]; palmitoyl-[acyl-carrier protein] [PMID 7567999]; propionyl-CoA(4-) [PMID 7639525, 9469587, 9819701, 10407780]; trans-2-Methyl-5-isopropylhexa-2,5-dienoyl-CoA; trans-Hexadec-2-enoyl-[acp] [PMID 7567999]; trans-Tetradec-2-enoyl-[acp] [PMID 7567999]; ubiquinol-10 [PMID 3597357, 4062874, 10502673].
HADHB is in a complex with ACADVL.